Curated chemical-gene interactions, Comparative Toxicogenomics Database
Organism: Homo sapiens

The compound results in decreased expression of protein:
- BCL2, BCL2L1 (PMID 15519653)

The compound results in increased expression of mRNA:
- CYP2B6, CYP3A4 (PMID 21315811)

The compound results in increased expression of protein:
- BAX (PMID 15519653)

The compound results in increased activity of protein:
- CASP3 (PMID 15519653)

Compound: N,N-di-n-hexyl-2-(4-fluorophenyl)indole-3-acetamide (MeSH C081306)
